EC 1.13.11.12: linoleate 13S-lipoxygenase

Reaction catalysed:
- (9Z,12Z)-octadecadienoate + O2 = (13S)-hydroperoxy-(9Z,11E)-octadecadienoate
- (9Z,12Z,15Z)-octadecatrienoate + O2 = (13S)-hydroperoxy-(9Z,11E,15Z)-octadecatrienoate
Other names: 13-lipoperoxidase; 13-lipoxidase; carotene oxidase; lipoperoxidase; lipoxidase
Comments:
- A common plant lipoxygenase that oxidizes linoleate and alpha-linolenate, the two most common polyunsaturated fatty acids in plants, by inserting molecular oxygen at the C13 position with (S)-configuration.
- This enzyme produces precursors for several important compounds, including the plant hormone jasmonic acid.
- EC 1.13.11.58 catalyzes a similar reaction at the second available position of these fatty acids.
- Formerly EC 1.13.1.13 and EC 1.99.2.1.
Class: Oxidoreductases (EC 1.-.-.-) > Acting on single donors with incorporation of molecular oxygen (oxygenases). The oxygen incorporated need not be derived from O2 (EC 1.13.-.-) > With incorporation of two atoms of oxygen (EC 1.13.11.-)
Rhea reactions: (9Z,12Z)-octadecadienoate + O2 = (13S)-hydroperoxy-(9Z,11E)-octadecadienoate (RHEA:22780); (9Z,12Z,15Z)-octadecatrienoate + O2 = (13S)-hydroperoxy-(9Z,11E,15Z)-octadecatrienoate (RHEA:34495)
Cofactors recorded on its proteins: Fe cation (24), Mn(2+) (1)
Pathways recorded on its proteins:
- Lipid metabolism; oxylipin biosynthesis (16)
- Lipid metabolism; hydroperoxy eicosatetraenoic acid biosynthesis (7)

Swiss-Prot proteins (25 in 15 organisms):
- Arabidopsis thaliana (Mouse-ear cress): LOX2 (P38418), LOX3 (Q9LNR3), LOX4 (Q9FNX8), LOX6 (Q9CAG3)
- Bos taurus (Bovine): ALOX15 (P27479)
- Glycine max (Soybean) (Glycine hispida): LOX1.1 (P08170)
- Homo sapiens (Human): ALOX15 (P16050)
- Hordeum vulgare (Barley): LOX2.1 (P93184), LOX2.2 (Q8GSM3), LOX2.3 (Q8GSM2)
- Mus musculus (Mouse): Alox15 (P39654)
- Oryctolagus cuniculus (Rabbit): ALOX15 (P12530)
- Oryza sativa subsp. japonica (Rice): Os04g0447100 (Q7XV13), Os03g0179900 (Q8H016), CM-LOX1 (P38419), CM-LOX2 (Q84YK8)
- Phaseolus vulgaris (Kidney bean) (French bean): LOXA (P27480), P27481
- Pleurotus sapidus (Oyster mushroom) (Agaricus sapidus): LOX1 (M5EES5)
- Pongo abelii (Sumatran orangutan) (Pongo pygmaeus abelii): ALOX15 (Q5RBE8)
- Pseudomonas aeruginosa: lox (Q8RNT4)
- Rattus norvegicus (Rat): Alox15 (Q02759)
- Solanum tuberosum (Potato): LOX2.1 (O24370), LOX3.1 (O24371)
- Sus scrofa (Pig): ALOX15 (P16469)
